cxxc5a (ZFIN:ZDB-GENE-030131-3178)
GO-CAM causal activity model. Organism: Danio rerio.

Annotated activities:
- cxxc5a acts causally upstream of or within pronephros development [mutant phenotype: PMID 20220130]
- cxxc5a acts causally upstream of or within sprouting angiogenesis [mutant phenotype: PMID 24136587]
- cxxc5a acts causally upstream of or within heart looping [genetic interaction: PMID 27077543]